sinup (ZFIN:ZDB-GENE-050913-2)
Organism: Danio rerio
Type: Gene Ontology causal activity model

Annotated activities:
- sinup acts causally upstream of or within neural plate development [PMID 15922293]
- sinup has no recorded molecular function [GO_REF:0000015]
Other statements:
- sinup (located in nucleus) [PMID 15922293]